One subsystem of Escherichia coli str. B substr. BL21(DE3) (BioModels MODEL2408040002), a genome-scale metabolic model of Escherichia coli: 6 reactions and 5 genes.
The model assigns no subsystems; reactions are grouped by the KEGG pathway of their KEGG reaction, so a group may be only a fragment of its pathway.

1. Glycerophosphodiester phosphodiesterase (Glycerophosphocholine), EC 3.1.4.2, 3.1.4.46
   Sn-Glycero-3-phosphocholine + H2O -> Choline + Glycerol 3-phosphate + H+  (cytosol)
   Genes: ugpQ

2. Glycerol-3-phosphate dehydrogenase (NADP), EC 1.1.1.94
   Glycerol 3-phosphate + NADP+ <-> Dihydroxyacetone phosphate + H+ + NADPH  (cytosol)
   Genes: gpsA

3. Glycerophosphodiester phosphodiesterase (Glycerophosphoethanolamine), EC 3.1.4.2, 3.1.4.46
   Sn-Glycero-3-phosphoethanolamine + H2O -> Ethanolamine + Glycerol 3-phosphate + H+  (cytosol)
   Genes: ugpQ

4. Ethanolamine ammonia-lyase, EC 4.3.1.7
   Ethanolamine -> Acetaldehyde + Ammonium  (cytosol)
   Genes: eutB and eutC

5. Glycerophosphodiester phosphodiesterase (Glycerophosphocholine), EC 3.1.4.2, 3.1.4.46
   Sn-Glycero-3-phosphocholine + H2O -> Choline + Glycerol 3-phosphate + H+  (periplasm)
   Genes: glpQ

6. Glycerophosphodiester phosphodiesterase (Glycerophosphoethanolamine), EC 3.1.4.2, 3.1.4.46
   Sn-Glycero-3-phosphoethanolamine + H2O -> Ethanolamine + Glycerol 3-phosphate + H+  (periplasm)
   Genes: glpQ

Genes: gpsA, ugpQ, eutB, eutC, glpQ

Subsystem: Glycerophospholipid metabolism